Relations of Homo sapiens MAOA in Comparative Toxicogenomics Database, through Pathway Commons
This database curates links between chemicals and genes. Its gene-to-gene pairs are inferred by rule, often only because both genes are linked to the same chemical, so the cited papers may not show a direct effect.

MAOA catalyses a step that follows the step catalysed by CALY [PMID 26721607, 30753204]; CAT [PMID 11435997, 26721607]; CYP2D6 [PMID 26721607, 26763401]; DISC1 [PMID 26721607, 26754951]; GDNF [PMID 12213621, 26721607]; HMOX1 [PMID 18799798, 26721607]; SLC18A2 [PMID 18533268, 26721607, 29908239]; SLC22A3 [PMID 8920635, 9653080, 9830022, 12883891, 15035803, 20858707 and 1 more]; SLC29A4 [PMID 20858707, 26721607]; SLC6A3 [PMID 6408492, 8920635, 9653080, 10889531, 11719704, 11812236 and 13 more]; SNCA [PMID 17131421, 19032594, 22319455, 26721607, 27026137]; TNF [PMID 14999072, 26721607]; TRAP1 [PMID 22319455, 26721607]; VDR [PMID 26721607, 27450565].
MAOA catalyses a step that precedes the step catalysed by SLC18A1 [PMID 8245983, 18405062]; SLC18A2 [PMID 15475732, 18405062]; SLC22A3 [PMID 18405062, 20858707]; SLC29A4 [PMID 18405062, 20858707]; SLC6A3 [PMID 17250655, 18405062]; SLC6A4 [PMID 15972295, 16476009, 18405062, 20452607, 24841869, 29908239 and 1 more]; STXBP3 [PMID 18405062, 18556422].
MAOA changes the state of AHR [PMID 15501436, 15788723, 17020875, 19615353, 20132803, 22446828 and 8 more]; BID [PMID 11076827, 18405062]; CASP3 [PMID 26686552, 31676321, 35202708]; CASP9 [PMID 35202708]; CXCL8 [PMID 15802305, 18405062]; CYP1B1 [PMID 26686552, 28476168]; HTR1A [PMID 18405062, 30102254]; HTR1B [PMID 18405062, 20204739, 30102254]; HTR1E [PMID 18405062, 30102254]; HTR1F [PMID 18405062, 30102254]; HTR2A [PMID 16314884, 18405062]; HTR2B [PMID 9857084, 18405062, 27449567]; HTR3A [PMID 17360702, 18405062]; HTR3B [PMID 17360702, 18405062]; HTR7 [PMID 18405062]; IL12B [PMID 15802305, 18405062]; IL1B [PMID 15802305, 18405062]; IL6 [PMID 15802305, 18405062]; PTK2 [PMID 18405062, 24650663, 26686552, 28289825]; SLC18A2 [PMID 7912402, 18405062]; SLC6A4 [PMID 16272152, 18405062, 20204739]; SUV39H1 [PMID 26686552, 31676321]; TARDBP [PMID 26686552, 28476168]; TNF [PMID 15802305, 18405062].
MAOA controls consumption of (R)-noradrenaline [PMID 10647887, 18361446, 21405131]; almotriptan [PMID 12642466]; catecholamine [PMID 15946989]; dopamine [PMID 26721607]; serotonin [PMID 10647887, 18361446, 21405131, 22023459, 23009399, 26721607 and 1 more]; sertraline [PMID 15547048]; tryptamine [PMID 26686552]; tyramine [PMID 10647887, 21405131].
MAOA controls expression of BAX [PMID 35202708]; BCL2 [PMID 35202708]; DNM1L [PMID 35202708]; FIS1 [PMID 35202708]; MFN1 [PMID 35202708]; MT-ATP6 [PMID 35202708]; MT-CYB [PMID 35202708]; MT-ND1 [PMID 35202708].
MAOA controls production of Metanephrine [PMID 22569243]; indol-3-ylacetaldehyde [PMID 8920635, 9653080, 9924972, 15035803, 26686552]; serotonin [PMID 18405062].
MAOA has its expression controlled by NOG [PMID 27188386]; TGFB1 [PMID 30165855]; VDR [PMID 27450565].
MAOA is affected by (+-)-Carnegine [PMID 2296014]; (-)-Salsoline [PMID 2296014]; 17beta-estradiol [PMID 10811566, 11331657, 15289156, 17404688, 20068009, 20660070 and 3 more]; 17beta-hydroxy-17-methylestra-4,9,11-trien-3-one [PMID 17220478]; 2,3,7,8-tetrachlorodibenzodioxine [PMID 19770486, 19933214, 20106945, 21632981, 23152189]; 2-methylcholine [PMID 21179406]; 3,4-Methylenedioxyamphetamine [PMID 26721607]; 3,4-methylenedioxymethamphetamine [PMID 26721607]; 4,4'-sulfonyldiphenol [PMID 25912373, 31601247]; 5-aza-2'-deoxycytidine [PMID 23300844]; 5-methyl-N'-(phenylmethyl)-3-isoxazolecarbohydrazide [PMID 30036687]; 5-methyltryptamine [PMID 28302559]; Arsenic [PMID 25304211]; Arsenic Trioxide [PMID 15761015, 22521957]; CGP 52608 [PMID 28238834]; Copper [PMID 24690739]; Flavonoids analog [PMID 37167442]; Heliotrine [PMID 26100227]; N(alpha)-methyl-L-tryptophan [PMID 31054353]; N-methyl-4-phenylpyridinium [PMID 25234470]; Rosiglitazone [PMID 22282722]; Rosmarinic Acid [PMID 27270453]; Selegiline [PMID 31323226]; Senkirkine [PMID 26100227]; aflatoxin B1 [PMID 27153756, 30157460].
MAOA is affected by all-trans-retinoic acid [PMID 23724009]; alpha-Zearalanol [PMID 10811566, 11331657]; alpha-methyltryptamine [PMID 28302559]; amphotericin B [PMID 28534445]; antimonite [PMID 32076005]; arecoline [PMID 17682004]; aristolochic acid A [PMID 33212167]; atrazine [PMID 22378314, 28341570]; benzo[a]pyrene [PMID 19770486, 21569818, 22316170, 27901495, 30157460]; benzyl benzoate [PMID 27270453]; benzyl cinnamate [PMID 27270453]; beta-carboline [PMID 28057462]; beta-naphthoflavone [PMID 32858204]; bisphenol A [PMID 11331657, 23567477, 31601247, 35479511]; cadmium atom [PMID 35301059]; caffeic acid [PMID 27270453]; calcitriol [PMID 27450565]; carbamazepine [PMID 17112801, 24752500]; carbidopa [PMID 35202708]; chlorogenic acid [PMID 27270453]; chloropicrin [PMID 28476498]; cisplatin [PMID 15464296, 15471895, 21151649, 23300844, 27392435, 34560070]; clorgyline [PMID 1905457, 2125217, 6443171, 6493360, 9162023, 11245920 and 14 more]; copper(II) sulfate [PMID 19549813]; cortisol [PMID 21267416].
MAOA is affected by cyclophosphamide [PMID 17403535]; cyclosporin A [PMID 20106945]; dexamethasone [PMID 15679045, 15946989, 25047013]; diclofenac [PMID 24752500]; diethylstilbestrol [PMID 10811566, 11331657]; dioxygen [PMID 19695866]; disulfiram [PMID 24690739]; dorsomorphin [PMID 27188386]; doxorubicin [PMID 29803840]; endosulfan [PMID 26615145]; entinostat [PMID 26272509, 27188386]; ethanol [PMID 28057462]; flavanone [PMID 23009399]; flavone [PMID 23009399]; fucoxanthin [PMID 31323226]; fulvestrant [PMID 31601247]; genistein [PMID 11331657]; glycidyl methacrylate [PMID 36641056]; harmaline [PMID 15178694, 24373881, 28302559]; harman [PMID 28057462]; harmine [PMID 24373881, 28302559]; hydralazine [PMID 17183730]; isoflavones [PMID 17374662]; kynuramine; linezolid [PMID 14531724, 33913699].
MAOA is affected by luteolin [PMID 23009399]; methotrexate [PMID 21678067]; mifepristone [PMID 15946989]; mithramycin [PMID 15946989]; moclobemide [PMID 6388247, 8443525, 9547136, 15178694, 15545290, 21696156 and 4 more]; nickel atom [PMID 25583101]; nickel sulfate [PMID 16780908]; paracetamol [PMID 21420995, 25704631, 29067470, 33387578]; perfluorooctanoic acid [PMID 26879310]; phenylmercury acetate [PMID 26272509, 27188386]; phenylpropanolamine [PMID 3961266]; polycyclic arene [PMID 22579512]; progesterone [PMID 17404688, 20660070, 20864642]; propanal [PMID 26079696]; pyrrolizidine alkaloid [PMID 26100227]; quercetin [PMID 21632981]; salsolinol [PMID 2296014]; sarpogrelate [PMID 34560070, 35202708]; senecionine [PMID 26100227]; silver molecular entity [PMID 29703973]; sodium arsenite [PMID 22714537]; temozolomide [PMID 31758290]; tetrachloromethane [PMID 27339419, 31919559, 35202708]; thapsigargin [PMID 22378314, 29453283]; thimerosal [PMID 27188386].
MAOA is affected by trichostatin A [PMID 24935251]; troglitazone [PMID 19140230, 22282722]; valproic acid [PMID 17183730, 23179753, 24383497, 24935251, 25979313, 26272509 and 3 more]; vorinostat [PMID 27188386]; yohimbine [PMID 28302559].
MAOA is in a complex with NDRG1; RORA.